gamma-sitosterol
Homo sapiens, Comparative Toxicogenomics Database, MeSH C025473

Gamma-sitosterol results in decreased expression of mRNA:
- IL10, IL1B, IL6, TNF (PMID 31112703)
- BCL2 (PMID 14612938)

Gamma-sitosterol results in increased expression of mRNA:
- BAX (PMID 14612938)
- CDH1 (PMID 31112703)
- EEIG1 (PMID 14605097)

Gamma-sitosterol results in increased activity of protein:
- CASP3, CASP9 (PMID 14612938)
- CLEC4E (PMID 26296894)

Gamma-sitosterol results in increased expression of protein:
- BAX (PMID 14612938)
- CDH1 (PMID 31112703)

Gamma-sitosterol results in decreased expression of protein:
- BCL2, BIRC2 (PMID 14612938)

Gamma-sitosterol binds to protein:
- ESR1, ESR2 (PMID 11518614)

Gamma-sitosterol affects the localization of protein:
- CYCS (PMID 14612938)

Gamma-sitosterol results in increased cleavage of protein:
- PARP1 (PMID 14612938)

Effects on cell and tissue processes:
- gamma-sitosterol results in decreased cell population proliferation, in Prostate, Cell Line, Tumor (PMID 31112703)
- gamma-sitosterol results in decreased cellular metabolic process, in Prostate, Cell Line, Tumor (PMID 31112703)
- gamma-sitosterol results in decreased cellular metabolic process, in THP-1 Cells (PMID 31112703)
- gamma-sitosterol results in decreased cellular metabolic process, in Thyroid Gland, Cell Line, Tumor (PMID 37115092)
- gamma-sitosterol results in increased chromosome condensation, in Prostate, Cell Line, Tumor, Cell Nucleus (PMID 31112703)
- gamma-sitosterol results in increased chromosome condensation, in Keratinocytes, Cell Line, Cell Nucleus (PMID 31112703)
- gamma-sitosterol results in decreased DNA-methyltransferase activity, in Prostate, Cell Line, Tumor (PMID 31112703)
- gamma-sitosterol results in decreased histone deacetylase activity, in Prostate, Cell Line, Tumor (PMID 31112703)
- gamma-sitosterol results in decreased wound healing, spreading of cells, in Prostate, Cell Line, Tumor (PMID 31112703)
